# AmtR regulon

Organism: Streptomyces scabiei 87.22
Source: RegPrecise 3
Regulator type: Transcription factor
Regulation mode: repressor
Size: 6 genes in 3 operons
Method: comparative genomics reconstruction; positions are relative to the first gene's start codon

Regulated operons:
Operon uctT
  Site: AATTTCTGTCGCCCGACAGGAATT at -78 (score 7.9)
  uctT (SCAB_73751): Urea carboxylase-related transporter, Amino acid permease family
Operon amt1-amt2-ucaA-ucaB
  Site: AATTTCTGTCGCGCGACAGAAATC at -126 (score 7.9)
  amt1 (SCAB_73661): Urea carboxylase-related aminomethyltransferase (EC 2.1.2.10)
  amt2 (SCAB_73651): Urea carboxylase-related aminomethyltransferase (EC 2.1.2.10)
  ucaA (SCAB_73641): Urea carboxylase (EC 6.3.4.6)
  ucaB (SCAB_73631): Allophanate hydrolase (EC 3.5.1.54)
Operon amtR
  Site: GATTTCTGTCGCGCGACAGAAATT at -156 (score 7.9)
  amtR (SCAB_73671): Transcriptional regulator of urea utilization, TetR family

Biological process: Nitrogen metabolism
Effector: GlnK-AMP, signal transduction protein
Regulator family: TetR
Regulator locus tag: SCAB_73671
Regulog: AmtR - Streptomycetaceae
